Glycine and Serine Metabolism in Saccharomyces cerevisiae S288C
Subsystem of iMM904, a genome-scale metabolic model of Saccharomyces cerevisiae S288C. It holds 19 reactions and 17 genes.

1. Alanine glyoxylate aminotransferase  irreversible, EC 2.6.1.44
   L-Alanine + Glyoxylate → Glycine + Pyruvate  (cytosol)
   Genes: AGX1 [YFL030W]

2. Glycine hydroxymethyltransferase, reversible, EC 2.1.2.1
   L-Serine + 5,6,7,8-Tetrahydrofolate ⇌ Glycine + H2O + 5,10-Methylenetetrahydrofolate  (cytosol)
   Genes: SHM2 [YLR058C]

3. Glycine hydroxymethyltransferase  reversible  mitochondrial, EC 2.1.2.1
   L-Serine + 5,6,7,8-Tetrahydrofolate ⇌ Glycine + H2O + 5,10-Methylenetetrahydrofolate  (mitochondria)
   Genes: SHM1 [YBR263W]

4. Glycine cleavage system  mitochondrial, EC 1.4.4.2, 1.8.1.4, 2.1.2.10
   Glycine + NAD+ + 5,6,7,8-Tetrahydrofolate → CO2 + 5,10-Methylenetetrahydrofolate + NADH + Ammonium  (mitochondria)
   Genes: GCV1 [YDR019C] and GCV2 [YMR189W] and GCV3 [YAL044C] and LPD1 [YFL018C]

5. Glycine cleavage complex  lipoamide   mitochondrial, EC 1.4.4.2
   Glycine + H+ + Lipoamide ⇌ S aminomethyldihydrolipoamide + CO2  (mitochondria)
   Genes: GCV1 [YDR019C] and GCV2 [YMR189W] and GCV3 [YAL044C] and LPD1 [YFL018C]

6. Glycine cleavage system  lipoamide  irreversible  mitochondrial, EC 2.1.2.10
   S aminomethyldihydrolipoamide + 5,6,7,8-Tetrahydrofolate → Dihydrolipoamide + 5,10-Methylenetetrahydrofolate + Ammonium  (mitochondria)
   Genes: GCV1 [YDR019C] and GCV2 [YMR189W] and GCV3 [YAL044C] and LPD1 [YFL018C]

7. Glycine cleavage complex  lipoamide   mitochondrial, EC 1.8.1.4
   Dihydrolipoamide + NAD+ ⇌ H+ + Lipoamide + NADH  (mitochondria)
   Genes: GCV1 [YDR019C] and GCV2 [YMR189W] and GCV3 [YAL044C] and LPD1 [YFL018C]

8. Glycine cleavage complex  lipoylprotein   mitochondrial, EC 1.4.4.2
   Glycine + H+ + Lipoylprotein ⇌ S Aminomethyldihydrolipoylprotein + CO2  (mitochondria)
   Genes: GCV1 [YDR019C] and GCV2 [YMR189W] and GCV3 [YAL044C] and LPD1 [YFL018C]

9. Glycine cleavage complex  lipoylprotein  irreversible  mitochondrial, EC 2.1.2.10
   S Aminomethyldihydrolipoylprotein + 5,6,7,8-Tetrahydrofolate → Dihydrolipolprotein + 5,10-Methylenetetrahydrofolate + Ammonium  (mitochondria)
   Genes: GCV1 [YDR019C] and GCV2 [YMR189W] and GCV3 [YAL044C] and LPD1 [YFL018C]

10. Glycine cleavage complex  lipoylprotein   mitochondrial, EC 1.8.1.4
   Dihydrolipolprotein + NAD+ ⇌ H+ + Lipoylprotein + NADH  (mitochondria)
   Genes: GCV1 [YDR019C] and GCV2 [YMR189W] and GCV3 [YAL044C] and LPD1 [YFL018C]

11. Homoserine dehydrogenase  NADH   irreversible, EC 1.1.1.3
   L-Aspartate 4-semialdehyde + H+ + NADH → L-Homoserine + NAD+  (cytosol)
   Genes: HOM6 [YJR139C]

12. Homoserine kinase, EC 2.7.1.39
   ATP + L-Homoserine → ADP + H+ + O-Phospho-L-homoserine  (cytosol)
   Genes: THR1 [YHR025W]

13. Homoserine dehydrogenase (NADPH), EC 1.1.1.3
   L-Aspartate 4-semialdehyde + H+ + NADPH → L-Homoserine + NADP+  (cytosol)
   Genes: HOM6 [YJR139C]

14. Phosphoglycerate dehydrogenase, EC 1.1.1.95
   3-Phospho-D-glycerate + NAD+ → 3-Phosphohydroxypyruvate + H+ + NADH  (cytosol)
   Genes: SER3 [YER081W] or SER33 [YIL074C]

15. Phosphoserine transaminase, EC 2.6.1.52
   3-Phosphohydroxypyruvate + L-Glutamate → 2-Oxoglutarate + O-Phospho-L-serine  (cytosol)
   Genes: SER1 [YOR184W]

16. Phosphoserine phosphatase (L-serine), EC 3.1.3.3
   H2O + O-Phospho-L-serine → Phosphate + L-Serine  (cytosol)
   Genes: SER2 [YGR208W]

17. Cystathionine beta synthase, EC 4.2.1.22
   L-Homocysteine + L-Serine → L-Cystathionine + H2O  (cytosol)
   Genes: CYS4 [YGR155W]

18. L-serine dehydrogenase, EC 1.1.1.276
   NADP+ + L-Serine ⇌ 2-Aminomalonate semialdehyde + H+ + NADPH  (cytosol)
   Genes: ORA1 [YMR226C]

19. L-serine deaminase, EC 4.3.1.15, 4.3.1.19, 4.3.1.17
   L-Serine → Ammonium + Pyruvate  (cytosol)
   Genes: CHA1 [YCL064C] or SDL1 [YIL167W]

Genes: AGX1, CYS4, GCV1, GCV2, GCV3, LPD1, SHM2, SHM1, HOM6, THR1, ORA1, SER3, SER33, SER1, CHA1, SDL1, SER2